Pathway figure: Brain-derived neurotrophic factor (BDNF)/tropomyosin-related kinase receptor type B (BDNF/TrkB) signaling supports neuronal survival, plasticity, differentiation, and growth via activation of several functional downstream cascades
Paper: Regulation of BDNF-TrkB Signaling and Potential Therapeutic Strategies for Parkinson’s Disease. Wook Jin. J Clin Med. 2020 Jan;9(1):257. PMC7019526, F1
Possible Homo sapiens genes, matched automatically to the figure's text: PLCG1, AKT1, ELK1
Possible Mus musculus genes, matched automatically to the figure's text: Plcg1, ras, Akt1, Elk1

Caption: Brain-derived neurotrophic factor (BDNF)/tropomyosin-related kinase receptor type B (BDNF/TrkB) signaling supports neuronal survival, plasticity, differentiation, and growth via activation of several functional downstream cascades. Binding BDNF to TrkB as its specific receptor leads to homodimerization and triggers activation of adaptor proteins such as polypyrimidine tract-binding protein (PTB) and Src homology domain 2 (SH2). Subsequently, activated adaptor proteins lead to activation of phosphoinositide 3-kinases (PI3K)-AKT (PI3K-AKT), Ras-mitogen-activated protein kinase (Ras-MAPK), and phospholipase Cγ1 (PLC-γ1)-protein kinase C (PKC) signaling pathway.
